Phosphoinositide phosphatase SAC1 (SAC1, YKL212W, UniProt P32368); also called Recessive suppressor of secretory defect

Organism: Saccharomyces cerevisiae S288C
EC: 3.1.3.64
Location: Endoplasmic reticulum membrane; Single-pass membrane protein
General function: Involved in phosphoric ester hydrolase activity
Specific function: Phosphoinositide phosphatase that hydrolyzes PtdIns(3)P and PtdIns(4)P. Has low activity towards PtdIns(3,5)P2. May be involved in the coordination of the activities of the secretory pathway and the actin cytoskeleton

Reactions:
water + 1-phosphatidyl-1D-myo-inositol 3,5-bisphosphate <=> phosphate + 1-phosphatidyl-1D-myo-inositol 3-phosphate + hydron
1-phosphatidyl-1D-myo-inositol 3-phosphate + water <=> phosphate + 1-Phosphatidyl-D-myo-inositol + hydron
1-phosphatidyl-1D-myo-inositol 4-phosphate + water <=> phosphate + 1-Phosphatidyl-D-myo-inositol + hydron

Metabolites:
hydron; water

References:
PMID 2687291, PMID 7941750, PMID 8196765, PMID 10625610, PMID 11514624, PMID 14562106, PMID 16847258, PMID 20182505